Possible Caenorhabditis elegans genes, matched automatically to the figure's text: kri-1, tcer-1, hrde-1, nhr-49, sbp-1, prg-1

Caption: Signaling between the soma and the germ line establishing metabolic plasticity and the transmission of ancestral starvation memory are dependent on the germline nuclear RNAi pathway.
Paper: Somatic aging pathways regulate reproductive plasticity in Caenorhabditis elegans. Maria C Ow, et al. eLife. 2021;10:e61459. PMC8291976, SF7_2
Pathway figure: Endocrine signaling pathways acting as contributors to fatty acid metabolism of PDStv animals
